RHEA:75167: CTP + NAD(+) = CDP + NADP(+) + H(+)

Left side:
- CTP [CTP(4−)]: CHEBI:37563; formula C9H12N3O14P3, charge -4; SMILES Nc1ccn([C@@H]2O[C@H](COP(=O)([O-])OP(=O)([O-])OP(=O)([O-])[O-])[C@@H](O)[C@H]2O)c(=O)n1
- NAD(+) [NAD(1−)]: CHEBI:57540; formula C21H26N7O14P2, charge -1; SMILES NC(=O)c1ccc[n+]([C@@H]2O[C@H](COP(=O)([O-])OP(=O)([O-])OC[C@H]3O[C@@H](n4cnc5c(N)ncnc54)[C@H](O)[C@@H]3O)[C@@H](O)[C@H]2O)c1
Right side:
- CDP [CDP(3−)]: CHEBI:58069; formula C9H12N3O11P2, charge -3; SMILES Nc1ccn([C@@H]2O[C@H](COP(=O)([O-])OP(=O)([O-])[O-])[C@@H](O)[C@H]2O)c(=O)n1
- NADP(+) [NADP(3−)]: CHEBI:58349; formula C21H25N7O17P3, charge -3; SMILES NC(=O)c1ccc[n+]([C@@H]2O[C@H](COP(=O)([O-])OP(=O)([O-])OC[C@H]3O[C@@H](n4cnc5c(N)ncnc54)[C@H](OP(=O)([O-])[O-])[C@@H]3O)[C@@H](O)[C@H]2O)c1
- H(+) [hydron]: CHEBI:15378; formula H, charge 1; SMILES [H+]
Reaction SMILES (left to right): NC1=NC(=O)N([C@@H]2O[C@H](COP(=O)([O-])OP(=O)([O-])OP(=O)([O-])[O-])[C@@H](O)[C@H]2O)C=C1.NC(=O)C1=CC=C[N+]([C@@H]2O[C@H](COP(=O)([O-])OP(=O)([O-])OC[C@H]3O[C@@H](N4C=NC5=C4N=CN=C5N)[C@H](O)[C@@H]3O)[C@@H](O)[C@H]2O)=C1>>NC1=NC(=O)N([C@@H]2O[C@H](COP(=O)([O-])OP(=O)([O-])[O-])[C@@H](O)[C@H]2O)C=C1.NC(=O)C1=CC=C[N+]([C@@H]2O[C@H](COP(=O)([O-])OP(=O)([O-])OC[C@H]3O[C@@H](N4C=NC5=C4N=CN=C5N)[C@H](OP(=O)([O-])[O-])[C@@H]3O)[C@@H](O)[C@H]2O)=C1.[H+]
Status: approved, chemically balanced.

Enzymes curated in Swiss-Prot (1 proteins, 1 organisms):
- Methanocaldococcus jannaschii (strain ATCC 43067 / DSM 2661 / JAL-1 / JCM 10045 / NBRC 100440) (Methanococcus jannaschii): MJ0917, Bifunctional NADP phosphatase/NAD kinase (Q58327; physiological direction left-to-right; experimental; PMID:16192277)

Literature: PMID:16192277
